OptFlux repository model iTT548: Membrane Lipid Metabolism
Organism: an organism that the file does not name
21 reactions and 30 genes.

- L-Serine + CDP-1,2-diacylglycerol -> Hydron + Cytidine-5'-monophosphate (CMP) + Phosphatidyl-L-serine in the cytoplasm. CDP-diacylglycerol-serine O-phosphatidyltransferase (EC 2.7.8.8), encoded by TTC0824.
- Hydron + Flavin adenine dinucleotide (FAD) + Glutaryl-CoA -> CO2 + Reduced Flavin adenine dinucleotide (FADH2) + Crotonoyl-CoA in the cytoplasm. glutaryl-CoA:electron-transfer flavoprotein 2,3-oxidoreductase (decarboxylating) (EC 1.3.8.6), encoded by TTC0435.
- 16 Hydron + 11 Reduced nicotinamide adenine dinucleotide phosphate (NADPH) + 6 Malonyl-CoA + (S)-2-Methylbutanoyl-CoA -> 5 H2O + 6 CO2 + 7 Coenzyme A (CoA) + 11 Nicotinamide adenine dinucleotide phosphate (NADP) + 14-Methyl-hexadecenoate (anteiso-17:1) in the cytoplasm. fatty acid synthesis; lumped (EC 2.3.1.180, 2.3.1.179, 2.3.1.180, 1.1.1.100, 4.2.1.59), encoded by (TTC0049 or TTC0045) and (TTC0045 or (TTC0049 or TTC0343)) and (TTC0047 or TTC0394) and TTC1463 and TTC0048.
- Adenosine 5'-triphosphate (ATP) + Coenzyme A (CoA) + 14-Methyl-hexadecenoate (anteiso-17:1) <-> Diphosphate + Adenosine 5'-monophosphate (AMP) + Anteiso-C17:1 CoA in the cytoplasm. fatty acid coA--ligase (EC 6.2.1.3), encoded by TTC0079 or TTC1065 or TTC1099.
- Adenosine 5'-triphosphate (ATP) + Coenzyme A (CoA) + 12-Methyl-tetradecanoate (anteiso-15:0) <-> Diphosphate + Adenosine 5'-monophosphate (AMP) + Anteiso-C15:0 CoA in the cytoplasm. fatty acid coA--ligase (EC 6.2.1.3), encoded by TTC0079 or TTC1065 or TTC1099.
- Adenosine 5'-triphosphate (ATP) + Coenzyme A (CoA) + 13-Methyltetradecanoate (iso-15:0) <-> Diphosphate + Adenosine 5'-monophosphate (AMP) + Iso-C15:0 CoA in the cytoplasm. fatty acid coA--ligase (EC 6.2.1.3), encoded by TTC0079 or TTC1065 or TTC1099.
- Adenosine 5'-triphosphate (ATP) + Coenzyme A (CoA) + 14-Methylpentadecanoate (iso-16:0) <-> Diphosphate + Adenosine 5'-monophosphate (AMP) + Iso-C16:0 CoA in the cytoplasm. fatty acid coA--ligase (EC 6.2.1.3), encoded by TTC0079 or TTC1065 or TTC1099.
- Adenosine 5'-triphosphate (ATP) + Coenzyme A (CoA) + 15-Methyl hexadecenoate (iso-17:0) <-> Diphosphate + Adenosine 5'-monophosphate (AMP) + Iso-C17:0 CoA in the cytoplasm. fatty acid coA--ligase (EC 6.2.1.3), encoded by TTC0079 or TTC1065 or TTC1099.
- Adenosine 5'-triphosphate (ATP) + Coenzyme A (CoA) + Hexadecanoate <-> Diphosphate + Adenosine 5'-monophosphate (AMP) + Palmitoyl-CoA (n-C16:0CoA) in the cytoplasm. fatty acid coA--ligase (EC 6.2.1.3), encoded by TTC0079 or TTC1065 or TTC1099.
- Adenosine 5'-triphosphate (ATP) + Coenzyme A (CoA) + Palmitoleate <-> Diphosphate + Adenosine 5'-monophosphate (AMP) + (2E)-Hexadecenoyl-CoA (n-C16:1CoA) in the cytoplasm. fatty acid coA--ligase (EC 6.2.1.3), encoded by TTC0079 or TTC1065 or TTC1099.
- 7 H2O + 7 Nicotinamide adenine dinucleotide (NAD) + 7 Coenzyme A (CoA) + Reduced nicotinamide adenine dinucleotide phosphate (NADPH) + 7 Oxygen + (2E)-Hexadecenoyl-CoA (n-C16:1CoA) -> 6 Hydron + 7 Nicotinamide adenine dinucleotide (NADH) + 8 Acetyl-CoA + Nicotinamide adenine dinucleotide phosphate (NADP) + 7 Hydrogen peroxide in the cytoplasm. fatty acid oxidation; lumped (EC 1.3.8.-, 4.2.1.17, 1.1.1.35, 2.3.1.16), encoded by (TTC0236 or TTC0342) and (TT_P0074 or TTC0238 or TTC0536) and (TTC0604 or TTC1697 or TTC1768) and (TTC0331 or TTC0534) and (TTC0623 or TTC0535).
- Adenosine 5'-triphosphate (ATP) + Acetyl-CoA + Bicarbonate -> Adenosine 5'-diphosphate (ADP) + Orthophosphate + Hydron + Malonyl-CoA in the cytoplasm. biotin carboxyl carrier protein of acetyl-CoA carboxylase, acetyl-CoA carboxylase carboxyltransferase subunit alpha, acetyl-coenzyme A carboxylase carboxyl transferase subunit beta (EC 6.4.1.2), encoded by TTC1408 and TTC1409.
- 14 Hydron + 10 Reduced nicotinamide adenine dinucleotide phosphate (NADPH) + 5 Malonyl-CoA + (S)-2-Methylbutanoyl-CoA -> 4 H2O + 5 CO2 + 6 Coenzyme A (CoA) + 10 Nicotinamide adenine dinucleotide phosphate (NADP) + 12-Methyl-tetradecanoate (anteiso-15:0) in the cytoplasm. fatty acid synthesis; lumped (EC 2.3.1.180, 2.3.1.179, 2.3.1.180, 1.1.1.100, 4.2.1.59), encoded by (TTC0049 or TTC0045) and (TTC0045 or (TTC0049 or TTC0343)) and (TTC0047 or TTC0394) and TTC1463 and TTC0048.
- 7 H2O + 7 Nicotinamide adenine dinucleotide (NAD) + 7 Coenzyme A (CoA) + 6 Oxygen + (2E)-Hexadecenoyl-CoA (n-C16:1CoA) -> 7 Hydron + 7 Nicotinamide adenine dinucleotide (NADH) + 8 Acetyl-CoA + 6 Hydrogen peroxide in the cytoplasm. fatty acid oxidation; lumped (EC 1.3.8.-, 4.2.1.17, 1.1.1.35, 2.3.1.16), encoded by (TTC0236 or TTC0342) and (TT_P0074 or TTC0238 or TTC0536) and (TTC0604 or TTC1697 or TTC1768) and (TTC0331 or TTC0534) and (TTC0623 or TTC0535).
- 20 Hydron + Acetyl-CoA + 14 Reduced nicotinamide adenine dinucleotide phosphate (NADPH) + 7 Malonyl-CoA -> 6 H2O + 7 CO2 + 8 Coenzyme A (CoA) + 14 Nicotinamide adenine dinucleotide phosphate (NADP) + Hexadecanoate in the cytoplasm. fatty acid synthesis; lumped (EC 2.3.1.180, 2.3.1.179, 2.3.1.180, 1.1.1.100, 4.2.1.59), encoded by (TTC0049 or TTC0045) and (TTC0045 or (TTC0049 or TTC0343)) and (TTC0047 or TTC0394) and TTC1463 and TTC0048 and TTC1678.
- 21 Hydron + Acetyl-CoA + 15 Reduced nicotinamide adenine dinucleotide phosphate (NADPH) + Oxygen + 7 Malonyl-CoA -> 6 H2O + 7 CO2 + 8 Coenzyme A (CoA) + 15 Nicotinamide adenine dinucleotide phosphate (NADP) + Palmitoleate in the cytoplasm. fatty acid synthesis; lumped (EC 2.3.1.180, 2.3.1.179, 2.3.1.180, 1.1.1.100, 4.2.1.59), encoded by (TTC0049 or TTC0045) and (TTC0045 or (TTC0049 or TTC0343)) and (TTC0047 or TTC0394) and TTC1463 and (TTC0238 or TTC0536 or TTC779 or TTC1552 or TTC1575 or TT_P0074) and TTC0048 and TTC1678.
- 14 Hydron + 10 Reduced nicotinamide adenine dinucleotide phosphate (NADPH) + 5 Malonyl-CoA + Isovaleryl-CoA -> 4 H2O + 5 CO2 + 6 Coenzyme A (CoA) + 10 Nicotinamide adenine dinucleotide phosphate (NADP) + 13-Methyltetradecanoate (iso-15:0) in the cytoplasm. fatty acid synthesis; lumped (EC 2.3.1.180, 2.3.1.179, 2.3.1.180, 1.1.1.100, 4.2.1.59), encoded by (TTC0049 or TTC0045) and (TTC0045 or (TTC0049 or TTC0343)) and (TTC0047 or TTC0394) and TTC1463 and TTC0048.
- 17 Hydron + 12 Reduced nicotinamide adenine dinucleotide phosphate (NADPH) + 6 Malonyl-CoA + 2-Methylpropanoyl-CoA -> 5 H2O + 6 CO2 + 7 Coenzyme A (CoA) + 12 Nicotinamide adenine dinucleotide phosphate (NADP) + 14-Methylpentadecanoate (iso-16:0) in the cytoplasm. fatty acid synthesis; lumped (EC 2.3.1.180, 2.3.1.179, 2.3.1.180, 1.1.1.100, 4.2.1.59), encoded by (TTC0049 or TTC0045) and (TTC0045 or (TTC0049 or TTC0343)) and (TTC0047 or TTC0394) and TTC1463 and TTC0048.
- 16 Hydron + 12 Reduced nicotinamide adenine dinucleotide phosphate (NADPH) + 6 Malonyl-CoA + Isovaleryl-CoA -> 5 H2O + 6 CO2 + 7 Coenzyme A (CoA) + 12 Nicotinamide adenine dinucleotide phosphate (NADP) + 15-Methyl hexadecenoate (iso-17:0) in the cytoplasm. fatty acid synthesis; lumped (EC 2.3.1.180, 2.3.1.179, 2.3.1.180, 1.1.1.100, 4.2.1.59), encoded by (TTC0049 or TTC0045) and (TTC0045 or (TTC0049 or TTC0343)) and (TTC0047 or TTC0394) and TTC1463 and TTC0048.
- 12 Hydron + 8 Reduced nicotinamide adenine dinucleotide phosphate (NADPH) + 4 Malonyl-CoA + Isovaleryl-CoA -> 3 H2O + 4 CO2 + 5 Coenzyme A (CoA) + 8 Nicotinamide adenine dinucleotide phosphate (NADP) + 11-Methyldodecanoate (iso-13:0) in the cytoplasm. fatty acid synthesis; lumped (EC 2.3.1.180, 2.3.1.179, 2.3.1.180, 1.1.1.100, 4.2.1.59), encoded by (TTC0049 or TTC0045) and (TTC0045 or (TTC0049 or TTC0343)) and (TTC0047 or TTC0394) and TTC1463 and TTC0048.
- 10 Hydron + 6 Reduced nicotinamide adenine dinucleotide phosphate (NADPH) + 3 Malonyl-CoA + Isovaleryl-CoA -> 2 H2O + 3 CO2 + 6 Coenzyme A (CoA) + 6 Nicotinamide adenine dinucleotide phosphate (NADP) + 9-methyldecanoate (iso-11:0) in the cytoplasm. fatty acid synthesis; lumped (EC 2.3.1.180, 2.3.1.179, 2.3.1.180, 1.1.1.100, 4.2.1.59), encoded by (TTC0049 or TTC0045) and (TTC0045 or (TTC0049 or TTC0343)) and (TTC0047 or TTC0394) and TTC1463 and TTC0048.